A biochemical reaction

Equation:
Protein N(pi)-phospho-L-histidine + D-Galactose <=> Protein histidine + D-Galactose 6-phosphate

Compounds:
D-Galactose (C00124, C6H12O6)
Protein histidine (C00615, C7H8N4O2R2)
D-Galactose 6-phosphate (C01113, C6H13O9P)
Protein N(pi)-phospho-L-histidine (C04261, C7H9N4O5PR2)

Substrate-product pairs:
D-Galactose / D-Galactose 6-phosphate (RC00017)
Protein histidine / Protein N(pi)-phospho-L-histidine (RC03206)

Name of this reaction: protein-Npi-phospho-L-histidine:D-galactose 6-O-phosphotransferase
KEGG reaction R11171

Enzymes:
protein-Npi-phosphohistidine---D-galactose phosphotransferase (EC 2.7.1.204)

Orthologs:
galactose PTS system EIIA component (gatA, K20112)
galactose PTS system EIIB component (gatB, K20113)
galactose PTS system EIIC component (gatC, K20114)
